A human gene variant entry

Variations:
- mutations; OmimVar: 188450

Networks:
- TRH-TSH-TH signaling (nt06322)

Diseases:
- Thyroid dyshormonogenesis (H00251)

The variant described above: TG mutation
KEGG variant 7038v1, Homo sapiens
Type: Loss of function
Gene: TG  thyroglobulin precursor

References:
- Gutnisky VJ et al. Two distinct compound heterozygous constellations (R277X/IVS34-1G>C and R277X/R1511X) in the thyroglobulin (TG) gene in affected individuals of a Brazilian kindred with congenital goiter and defective TG synthesis. J Clin Endocrinol Metab 89:646-57 (2004) doi:10.1210/jc.2003-030587
- Peters C et al. DIAGNOSIS OF ENDOCRINE DISEASE: Congenital hypothyroidism: update and perspectives Eur J Endocrinol 179:R297-R317 (2018) doi:10.1530/EJE-18-0383
- Vono-Toniolo J and Kopp P. Thyroglobulin gene mutations and other genetic defects associated with congenital hypothyroidism. Arq Bras Endocrinol Metabol 48:70-82 (2004) doi:10.1590/S0004-27302004000100009
